ML 9
Sus scrofa, Comparative Toxicogenomics Database, MeSH C056218

Interactions in context:
- [ML 9 results in decreased activity of MYLK protein] which results in decreased uptake of Calcium (PMID 9506478)
